A KEGG ortholog group

## Pathways
  Fanconi anemia pathway (map03460)

## Diseases
  Fanconi anemia (H00238)

## Functional classification
  KEGG Orthology (KO) > Brite Hierarchies > Protein families: genetic information processing > DNA repair and recombination proteins
  DNA repair and recombination proteins > Eukaryotic type > DSBR (double strand breaks repair) > FA (Fanconi anemia) pathway > FA core complex

The ortholog described above: fanconi anemia group C protein
KEGG ortholog K10890
Symbol: FANCC

## Genes in model organisms
  Homo sapiens (human): FANCC
  Mus musculus (house mouse): Fancc
  Rattus norvegicus (rat): Fancc
  Danio rerio (zebrafish): fancc

## References
  Pang Q et al. The Fanconi anemia complementation group C gene product: structural evidence of multifunctionality. Blood 98:1392-401 (2001) doi:10.1182/blood.V98.5.1392
